RNF111 (Homo sapiens): relations recorded in Comparative Toxicogenomics Database
Gene-to-gene relations here were derived automatically, often by joining two papers through a shared chemical. They need not mean that one gene acts on the other.

RNF111 has its state changed by AQP7 [PMID 11972053, 32406909]; AQP9 [PMID 11972053, 19341753, 32406909]; AS3MT [PMID 28537708, 32406909]; CTSL [PMID 23968587, 32406909]; GSTO1 [PMID 16930657, 32406909]; PNP [PMID 12928150, 19248796, 32406909]; SLCO1B1 [PMID 16479312, 32406909].
RNF111 is affected by 2-palmitoylglycerol [PMID 37199045]; CGP 52608 [PMID 28238834]; N(alpha)-methyl-L-tryptophan [PMID 31054353]; Selenium [PMID 19244175]; Vitamin E [PMID 19244175]; arsenite(3-) [PMID 32406909]; benzo[a]pyrene [PMID 27901495]; benzo[a]pyrene diol epoxide I [PMID 19150397]; cisplatin [PMID 27392435]; cobalt dichloride [PMID 19376846]; deoxynivalenol [PMID 31863870]; doxorubicin [PMID 29803840]; nickel atom [PMID 23195993]; ribonucleotide; valproic acid [PMID 23179753, 25979313].
RNF111 is in a complex with G3BP1; RORA.